chromic chloride
Carassius auratus, Comparative Toxicogenomics Database, MeSH C022990

Chromic chloride results in decreased activity of protein:
- CAT (PMID 19162297)
